# manganese catalase
KEGG ortholog K07217
Symbol: ydbD
EC: 1.11.1.6

## Functional classification
* KEGG Orthology (KO) > Not Included in Pathway or Brite > Unclassified: metabolism > Enzymes with EC numbers
* Enzymes > 1. Oxidoreductases > 1.11  Acting on a peroxide as acceptor > 1.11.1  Peroxidases > 1.11.1.6  catalase

## Genes in model organisms
* Bacillus subtilis subsp. subtilis 168: ydbD, yjqC
* Pseudomonas aeruginosa PAO1: katN

## Cross-references
* COG: COG3546
* GO: 0004096

## References
* Shaeer A et al. Structural and functional analyses of a novel manganese-catalase from Bacillus subtilis R5. Int J Biol Macromol 180:222-233 (2021) doi:10.1016/j.ijbiomac.2021.03.074
